CREB3L2: pathway-derived functional interactions
Reactome functional interaction network. Organism: Homo sapiens.

- CREB3L2 is acted on by [catalysis] MBTPS1, MBTPS2.
- CREB3L2 is acted on by [expression control] CTCF, EGR1, FOS, NFYA, NFYB, PBX3, RAD21, SP1.